MNXR203775: reaction in the MetaNetX namespace

Reaction: GTP + amikacin = diphosphate + 4'-guanylylamikacin
Mass and charge balanced.

The same reaction in each source database:
- Rhea 83727: amikacin + GTP = 4'-guanylylamikacin + diphosphate
